MNXR199417: reaction in the MetaNetX namespace

Reaction: diphosphate + 6-carboxy-2-demethylmenaquinol-8 = all-trans-octaprenyl diphosphate + 1,4-dihydroxy-6-naphthoate
Mass and charge balanced.
Compounds:
- diphosphate (MNXM11; chebi:33019), HO7P2, charge -3, SMILES [H]OP(=O)([O-])OP(=O)([O-])[O-]
- 6-carboxy-2-demethylmenaquinol-8 (MNXM1559546; metacycM:CPD-24832), C51H71O4, charge -1, SMILES CC(C)=CCC/C(C)=C/CC/C(C)=C/CC/C(C)=C/CC/C(C)=C/CC/C(C)=C/CC/C(C)=C/CC/C(C)=C/CC1=C(O)C2=CC(C(=O)[O-])=CC=C2C(O)=C1
- all-trans-octaprenyl diphosphate (MNXM1372305; chebi:57711), C40H65O7P2, charge -3, SMILES CC(C)=CCC/C(C)=C/CC/C(C)=C/CC/C(C)=C/CC/C(C)=C/CC/C(C)=C/CC/C(C)=C/CC/C(C)=C/COP(=O)([O-])OP(=O)([O-])[O-]
- 1,4-dihydroxy-6-naphthoate (MNXM6586; chebi:64254), C11H7O4, charge -1, SMILES O=C([O-])C1=CC2=C(O)C=CC(O)=C2C=C1
EC numbers: 2.5.1.M27

The same reaction in each source database:
- MetaCyc RXN-22597: all-trans-octaprenyl diphosphate + 1,4-dihydroxy-6-naphthoate => 6-carboxy-2-demethylmenaquinol-8 + diphosphate
